A KEGG ortholog group

Reactions catalysed
- trans-Dec-2-enoyl-[acp] <=> cis-Dec-3-enoyl-[acp] (R07639)

Pathways
- Fatty acid biosynthesis (map00061)

Functional classification
- KEGG Orthology (KO) > Brite Hierarchies > Protein families: metabolism > Lipid biosynthesis proteins
- Enzymes > 5. Isomerases > 5.3  Intramolecular oxidoreductases > 5.3.3  Transposing C=C bonds > 5.3.3.14  this ortholog
- Lipid biosynthesis proteins > Fatty acid synthase > Component type

This ortholog is trans-2-decenoyl-[acyl-carrier protein] isomerase.
KEGG ortholog K18474
Symbol: fabM
EC: 5.3.3.14

Cross-references
- COG: COG1024
- GO: 0034017

References
- Marrakchi H et al. A new mechanism for anaerobic unsaturated fatty acid formation in Streptococcus pneumoniae. J Biol Chem 277:44809-16 (2002) doi:10.1074/jbc.M208920200
